RbkR regulon
Methanococcoides burtonii DSM 6242, RegPrecise 3

Biological process: Riboflavin biosynthesis
Effector: Flavin mononucleotide
Regulator family: [Other]
Regulator locus tag: Mbur_1724
Regulog: RbkR - Methanosarcinales
Regulator type: Transcription factor
Size: 2 genes in 1 operons
Method: comparative genomics reconstruction; positions are relative to the first gene's start codon

Regulated operons:
Operon rbkR-ribB
  Sites: CGTCTCATATTTGAGATG at -58 (score 6.1); CATCTCATATTTGAGGCA at -40 (score 5.6)
  rbkR (Mbur_1724): DNA-binding HTH domain in riboflavin kinase / CTP-dependent archaeal riboflavin kinase
  ribB (Mbur_1723): 3,4-dihydroxy-2-butanone 4-phosphate synthase
